Pathway figure: Activin Receptor-Ligand Trap for the Treatment of Beta-thalassemia: A Serendipitous Discovery
Paper: Activin Receptor-Ligand Trap for the Treatment of β-thalassemia: A Serendipitous Discovery. Valentina Brancaleoni, et al. Mediterr J Hematol Infect Dis. 2020;12(1):e2020075. PMC7643807, Figure 1
Automatic matches of the figure's words to Homo sapiens gene names (unchecked): INHBA, INHBB, GDF3, GDF10, TGFB3, ACTA1, MSTN, TGFB1, ACTC1, GDF11, GDF1, ACTB, TGFB2, SMAD2, SMAD3

Caption: Activin receptors ligand trap sequestrate the ligand, inhibiting the pSmad2/3-Smad4 complex formation and favoring the interaction with TIF1-γ. In the nucleus, this complex should exert its action by inducing a different transcriptional response. The specific ligand targeted has not been identified yet. Dimeric ligands and receptors appear as monomers only to simplify the picture.
